Simple hydroxylation
Signed pathway graph from Reactome. Organism: Homo sapiens.
Genes (3): CYP2A6, CYP2E1, CYP4A11

H+ activates or gives rise to (+) 12-Hydroxydodecanoic acid; 7-Hydroxycoumarin; TPN; Phenol; H2O
O2 activates or gives rise to (+) 12-Hydroxydodecanoic acid; 7-Hydroxycoumarin; TPN; Phenol; H2O
TPNH activates or gives rise to (+) 12-Hydroxydodecanoic acid; 7-Hydroxycoumarin; TPN; Phenol; H2O
Benzene activates or gives rise to (+) TPN; Phenol; H2O
Lauric acid activates or gives rise to (+) TPN; H2O; 12-Hydroxydodecanoic acid
Rattex activates or gives rise to (+) H2O; 7-Hydroxycoumarin; TPN
CYP2A6 activates or gives rise to (+) TPN
CYP2E1 activates or gives rise to (+) H2O
CYP4A11 activates or gives rise to (+) 12-Hydroxydodecanoic acid